Baricitinib Ameliorates Experimental Autoimmune Encephalomyelitis by Modulating the Janus Kinase/Signal Transducer and Activator of Transcription Signaling Pathway
Baricitinib Ameliorates Experimental Autoimmune Encephalomyelitis by Modulating the Janus Kinase/Signal Transducer and Activator of Transcription Signaling Pathway. Chun Dang, et al. Front Immunol. 2021;12:650708. PMC8076548, F8

Putative mechanism underlying the effect of baricitinib on experimental autoimmune encephalomyelitis (EAE). Phosphorylation of receptor chains by JAKs is induced by cytokine binding. STAT1, STAT3, and STAT4 are phosphorylated by JAK1 and JAK2, leading to dimerization. Baricitinib inhibited JAK1 and JAK2, leading to decreased phosphorylation of STAT1, STAT3, and STAT4. The reduction in STAT3 phosphorylation may directly inhibit Th 17 cell differentiation. The reduction in STAT1 and STAT4 phosphorylation suppresses Th 1 cell differentiation. SEM, standard error of the mean.

Possible Homo sapiens genes, matched automatically to the figure's text: JAK1, JAK2, STAT3, STAT1, STAT4
